CTN induces apoptosis and cell cycle arrest via the TGFB signaling pathway, and 4-HDK mitigates these effects
4′-Hydroxydehydrokawain Mitigate the Cytotoxicity of Citrinin in Porcine Intestinal Epithelial Cells. Seung Joon Lim, et al. Toxics. 2025 Apr;13(4). PMC12031180, F7

CTN induces apoptosis and cell cycle arrest via the TGF-β signaling pathway, and 4-HDK mitigates these effects. According to this hypothesis, CTN activates TGF-β signaling to express CDKN1A and TP53 genes. Arrows pointing to cell cycle arrest and apoptosis indicate the expression of the genes involved

Text mining of the figure suggests these Homo sapiens genes: TP53, CDKN1A, CASP3, PARP14
